Pathway figure: Hypoxia and Hypoxia-Inducible Factor Signaling in Muscular Dystrophies: Cause and Consequences
Paper: Hypoxia and Hypoxia-Inducible Factor Signaling in Muscular Dystrophies: Cause and Consequences. Thuy-Hang Nguyen, et al. Int J Mol Sci. 2021 Jul;22(13):7220. PMC8269128, F4
Text mining of the figure suggests these Homo sapiens genes: HK2, GAPDH, PGK1, ENO1, PKM, PDK1, BNIP3, BCL2
Text mining of the figure suggests these Mus musculus genes: Hk2, Gapdh, Pgk1, Eno1, Pkm, Pdk1, Bnip3, Bcl2

Caption: HIF-1α control on the glycolytic switch and mitophagy. HIF-1α promotes glycolytic metabolism through the induction of the expression of glycolytic transporters and enzymes (represented in green). Mechanistic aspects of the HIF-1α-BNIP3 induced mitophagy pathway.
